# PCDHA7
Organism: Homo sapiens

Complexes listed under this subunit:
Pcdha7-Pcdhga1 complex: PCDHA7, PCDHGA1 [Compleat; PMID 15347688]